RHEA:43752: [ribosomal protein uS5]-alanine N-acetyltransferase

Enzyme classification: EC 2.3.1.267, [ribosomal protein uS5]-alanine N-acetyltransferase
Equation: N-terminal L-alanyl-[ribosomal protein uS5] + acetyl-CoA = N-terminal N(alpha)-acetyl-L-alanyl-[ribosomal protein uS5] + CoA + H(+)
Left side:
- N-terminal L-alanyl-[ribosomal protein uS5]: GENERIC:10672; reactive part N-terminal L-alanine residue (CHEBI:64718)
- acetyl-CoA [acetyl-CoA(4−)]: CHEBI:57288; formula C23H34N7O17P3S, charge -4; SMILES CC(=O)SCCNC(=O)CCNC(=O)[C@H](O)C(C)(C)COP(=O)([O-])OP(=O)([O-])OC[C@H]1O[C@@H](n2cnc3c(N)ncnc32)[C@H](O)[C@@H]1OP(=O)([O-])[O-]
Right side:
- N-terminal N(alpha)-acetyl-L-alanyl-[ribosomal protein uS5]: GENERIC:10673; reactive part N-terminal N(alpha)-acetyl-L-alanine residue (CHEBI:83683)
- CoA [coenzyme A(4−)]: CHEBI:57287; formula C21H32N7O16P3S, charge -4; SMILES CC(C)(COP(=O)([O-])OP(=O)([O-])OC[C@H]1O[C@@H](n2cnc3c(N)ncnc32)[C@H](O)[C@@H]1OP(=O)([O-])[O-])[C@@H](O)C(=O)NCCC(=O)NCCS
- H(+) [hydron]: CHEBI:15378; formula H, charge 1; SMILES [H+]
Reaction SMILES (left to right): *C(=O)[C@H](C)[NH3+].CC(=O)SCCNC(=O)CCNC(=O)[C@H](O)C(C)(C)COP(=O)([O-])OP(=O)([O-])OC[C@H]1O[C@@H](N2C=NC3=C2N=CN=C3N)[C@H](O)[C@@H]1OP(=O)([O-])[O-]>>*C(=O)[C@H](C)NC(C)=O.CC(C)(COP(=O)([O-])OP(=O)([O-])OC[C@H]1O[C@@H](N2C=NC3=C2N=CN=C3N)[C@H](O)[C@@H]1OP(=O)([O-])[O-])[C@@H](O)C(=O)NCCC(=O)NCCS.[H+]
Status: approved, chemically balanced.
Gene Ontology function: GO:0008999 protein-N-terminal-alanine acetyltransferase activity
Cross-references: EcoCyc RXN-18434; MetaCyc RXN-18434; KEGG R04316
Specific form of: N-terminal L-alanyl-[protein] + acetyl-CoA = N-terminal N(alpha)-acetyl-L-alanyl-[protein] + CoA + H(+) (RHEA:50500)

Enzymes curated in Swiss-Prot (4 proteins, 4 organisms):
- Escherichia coli (strain K12): rimJ, [Ribosomal protein uS5]-alanine N-acetyltransferase (P0A948; experimental; PMID:2828880)
- Escherichia coli O157:H7: rimJ, [Ribosomal protein uS5]-alanine N-acetyltransferase (P0A949; by similarity)
- Pseudomonas aeruginosa (strain ATCC 15692 / DSM 22644 / CIP 104116 / JCM 14847 / LMG 12228 / 1C / PRS 101 / PAO1): rimJ, [Ribosomal protein uS5]-alanine N-acetyltransferase (Q9I2H6; by similarity)
- Shigella flexneri: rimJ, [Ribosomal protein uS5]-alanine N-acetyltransferase (P0A950; by similarity)

Literature: PMID:2828880, PMID:22649682
